RHEA:49212: 20S-hydroxycholecalciferol + 2 reduced [adrenodoxin] + O2 + 2 H(+) = 20S,25-dihydroxycholecalciferol + 2 oxidized [adrenodoxin] + H2O

Left side:
- 20S-hydroxycholecalciferol [(20S)-hydroxyvitamin D3]: CHEBI:90983; formula C27H44O2, charge 0; SMILES C=C1CC[C@H](O)C/C1=C/C=C1\CCC[C@@]2(C)[C@H]1CC[C@@H]2[C@@](C)(O)CCCC(C)C
- O2 [dioxygen]: CHEBI:15379; formula O2, charge 0; SMILES O=O
- 2 x reduced [adrenodoxin]: GENERIC:9998; reactive part [2Fe-2S](1+) (CHEBI:33738)
- 2 x H(+) [hydron]: CHEBI:15378; formula H, charge 1; SMILES [H+]
Right side:
- 20S,25-dihydroxycholecalciferol [20(S),25-dihydroxyvitamin D3]: CHEBI:90984; formula C27H44O3, charge 0; SMILES C=C1CC[C@H](O)C/C1=C/C=C1\CCC[C@@]2(C)[C@H]1CC[C@@H]2[C@@](C)(O)CCCC(C)(C)O
- H2O [water]: CHEBI:15377; formula H2O, charge 0; SMILES O
- 2 x oxidized [adrenodoxin]: GENERIC:9999; reactive part [2Fe-2S](2+) (CHEBI:33737)
Reaction SMILES (left to right): [H][C@]1([C@@](C)(O)CCCC(C)C)CC[C@@]2([H])/C(=C/C=C3/C[C@@H](O)CCC3=C)CCC[C@]12C.S1[Fe]S[Fe+]1.S1[Fe]S[Fe+]1.O=O.[H+].[H+]>>[H][C@]1([C@@](C)(O)CCCC(C)(C)O)CC[C@@]2([H])/C(=C/C=C3/C[C@@H](O)CCC3=C)CCC[C@]12C.S1[Fe+]S[Fe+]1.S1[Fe+]S[Fe+]1.[H]O[H]
Status: approved, chemically balanced.

Enzymes curated in Swiss-Prot (3 proteins, 3 organisms):
- Homo sapiens (Human): CYP24A1, 1,25-dihydroxyvitamin D(3) 24-hydroxylase, mitochondrial (Q07973; physiological direction left-to-right; experimental; PMID:25727742)
- Rattus norvegicus (Rat): Cyp24a1, 1,25-dihydroxyvitamin D(3) 24-hydroxylase, mitochondrial (Q09128; physiological direction left-to-right; experimental; PMID:25727742)
- Mus musculus (Mouse): Cyp24a1, 1,25-dihydroxyvitamin D(3) 24-hydroxylase, mitochondrial (Q64441; physiological direction left-to-right; by similarity)

Literature: PMID:25727742
